Caption: Signaling pathway for vascular smooth muscle contraction. VOCC voltage-operated calcium channel, ROCC receptor-operated calcium channel, KIR inward rectifier potassium channel, KATP ATP-sensitive potassium channel, KV voltage-gated K+ channel, BKCa Ca2+-activated K+ channel, sGC soluble guanylyl cyclase, Rho Rho-associated kinase, PLC phospholipase C, PIP2 phosphatidylinositol (4,5)-bisphosphate, GTP guanosine triphosphate, cGMP cyclic guanosine monophosphate, PKG protein kinase G, ROCK Rho-associated protein kinase, DAG diacylglycerol, IP3 inositol trisphosphate, SR sarcoplasmic reticulum, PKC protein kinase C, RyR ryanodine receptor, CPI-17 C-kinase potentiated protein phosphatase-1 inhibitor of 17 kDa, CaM calmodulin, MLCK myosin light chain kinase, MLCP myosin light chain phosphatase, MLC20 20 kDa myosin light chain
Paper: Antihypertensive constituents in Sanoshashinto. Jianbo Wu, et al. J Nat Med. 2020;74(2):421-433. PMC7929964, F7
Pathway figure: Signaling pathway for vascular smooth muscle contraction
